Organism: Cryptococcus neoformans (strain H99 / ATCC 208821 / CBS 10515 / FGSC 9487) (Cryptococcus neoformans var. grubii serotype A)

Sub-pathway: L-homoserine from L-aspartate
Step 1 of 3: Aspartokinase, gene HOM3, UniProt J9VS37, EC 2.7.2.4
  L-aspartate + ATP => 4-phospho-L-aspartate + ADP [RHEA:23776]
  Evidence for the pathway: experimental (PMID:18757810)

Sub-pathway: O-acetyl-L-homoserine from L-homoserine
Step 1 of 1: Homoserine O-acetyltransferase, gene MET2, UniProt J9VIY8, EC 2.3.1.31
  L-homoserine + acetyl-CoA => O-acetyl-L-homoserine + CoA [RHEA:13701] PMID:17353245
  Regulation: Inhibited by 6-carbamoyl-3a,4,5,9b-tetrahydro-3H-cyclopenta[ c]quinoline-4-carboxylic acid (CTCQC).
  Location: Cytoplasm
  Function: Commits homoserine to the methionine biosynthesis pathway by catalyzing its O-acetylation.
  Evidence for the pathway: experimental (PMID:17353245)

Pathway: L-methionine biosynthesis via de novo pathway (amino-acid biosynthesis) in Cryptococcus neoformans (strain H99 / ATCC 208821 / CBS 10515 / FGSC 9487) (Cryptococcus neoformans var. grubii serotype A).
